Pathway figure: De novo sequencing, assembly and analysis of eight different transcriptomes from the Malayan pangolin
Paper: De novo sequencing, assembly and analysis of eight different transcriptomes from the Malayan pangolin. Aini Mohamed Yusoff, et al. Sci Rep. 2016;6:28199. PMC5020319, Figure 3
Candidate Homo sapiens genes, from OCR of the figure and alias matching: PTEN, PI3, IL2

Caption: . Phosphatidylinositol signaling pathway in the M. javanica transcriptome.
